Putative phosphatidylinositol (C34:3) biosynthesis pathway and free fatty acids, amino acids, and sugars detected in the rice single mature pollen under heat conditions
On-site single pollen metabolomics reveals varietal differences in phosphatidylinositol synthesis under heat stress conditions in rice. Hiroshi Wada, et al. Sci Rep. 2020;10:2013. PMC7005239, F3

Putative phosphatidylinositol (C34:3) biosynthesis pathway and free fatty acids, amino acids, and sugars detected in the rice single mature pollen under heat conditions. The ratios of heat treatment to control in each cultivar are shown with a color scale. Trace amounts or absences of metabolites detected at less than 60% of frequency were shown in either gray letters and boxes. In each box set, Koshihikari and N22 are shown in left and right boxes, respectively.
